testosterone decanoate
Rattus norvegicus, Comparative Toxicogenomics Database, MeSH C041677

Effects on cell and tissue processes:
- [Testosterone results in increased abundance of [Testosterone Propionate co-treated with testosterone 17-phenylpropionate co-treated with testosterone isocaproate co-treated with testosterone decanoate]] which results in increased leukocyte migration involved in inflammatory response, in Myocardium (PMID 26199281)
